dusp6 (ZFIN:ZDB-GENE-030613-1)
GO-CAM causal activity model. Organism: Danio rerio.

Annotated activities:
- dusp6 has MAP kinase tyrosine/serine/threonine phosphatase activity [sequence similarity: PMID 15142973]
- dusp6 acts causally upstream of or within negative regulation of ERK1 and ERK2 cascade [mutant phenotype: PMID 25124925]
- dusp6 acts causally upstream of or within negative regulation of cardiac muscle tissue regeneration [mutant phenotype: PMID 29444893]
- dusp6 acts causally upstream of or within regulation of endodermal cell fate specification [genetic interaction: PMID 16672336]
- dusp6 acts causally upstream of or within protein dephosphorylation [direct assay: PMID 16672336]
- dusp6 acts causally upstream of or within regulation of fibroblast growth factor receptor signaling pathway [mutant phenotype: PMID 15142973]
- dusp6 acts causally upstream of or within dorsal/ventral pattern formation [mutant phenotype: PMID 15142973]
- dusp6 has phosphatase activity [mutant phenotype: PMID 25124925]
- dusp6 has phosphoprotein phosphatase activity [direct assay: PMID 16672336]